Pathway figure: Programmed cell death in plants: A chloroplastic connection.
Paper: Programmed cell death in plants: A chloroplastic connection. Vivek Ambastha, et al. Plant Signal Behav. 2015 Feb;10(2):e989752. PMC4622501, Figure 1

Caption: Chloroplast associated events modulating PCD: reactive oxygen species (ROS) generated through photosynthetic electron transport and chlorophyll biosynthetic pathway are involved in degradation of antenna core complex, simultaneously ROS activate chloroplastic executer 1 and 2 proteins that in- turn relay signal to the nucleus for the activation of transcription for cell death related genes. In a separate event, Cytochrome f released from electron transport chain induces caspase 3 like activity leading to cell death involving ubiquitin processing system. In another chloroplastic event cid and lrg protein located on chloroplast envelop membrane execute cell death process involving caspase like proteases. Bax inhibitor (BI) has been shown to interact with cid thus preventing downstream proteolytic activities and PCD process. Similarly binding of lrg to Cid prevents release of Cid showing its antiapoptotic function.
